pgly_BS (cpd11453) in ModelSEED biochemistry

formula C3736H7272O1000P100, charge -100, mass 71204.0

Synonyms: phosphatidylglycerol (B. subtils)

Formed in:
- H2O + 0.01 Phosphatidylglycerophosphate <=> Phosphate + 0.01 pgly_BS (rxn05271, EC 3.1.3.27)
Consumed in:
- ATP + L-Lysine + 0.01 pgly_BS <=> PPi + AMP + H+ + 0.01 lysylpgly_BS (rxn05285)
- 0.02 pgly_BS <=> Glycerol + 0.01 cdlp_BS (rxn05286)